Relations of Homo sapiens PIK3CG in HumanCyc, through Pathway Commons
These relations were computed from reaction records, so a cited paper may support only one of the underlying steps.

PIK3CG catalyses a step that precedes the step catalysed by INPP5E [PMID 2174051, 7624799, 7713498, 8246984, 9113989, 10358929 and 4 more]; INPP5F [PMID 7624799, 11274189, 12507995, 16476736].